Organism: Homo sapiens
Source: OmniPath curated transcription factor targets

Targets, with the resources that list them (1):
- TXNIP (thioredoxin interacting protein): TRRUST; PMID 20680488

Transcription factor: HDAC10 (histone deacetylase 10)
